CARD11 is required for maintaining p100 protein levels by a post-transcriptional mechanism
Potentiation of noncanonical NF-κB signaling and marginal zone B cell expansion by CARD11-mediated regulation of p100 processing. Anushka Ghosh, et al. Cell Rep. 2025 Dec 23;44(12). PMC12818902, F7

(A) Representative flow-cytometry plots showing percentage of B220+CD93− splenic mature B cells from CARD11+/+ and CARD11−/− mice that stained positively for CD21 and CD23.(B) Absolute numbers of CD19+B220+ splenic B cells, B220+CD93−CD21low/−CD23+ FO B cells, and B220+CD93−CD21hiCD23− MZ B cells from CARD11+/+ and CARD11−/− mice.(C) Lysates from splenic FO and MZ B cells from CARD11+/+ and CARD11−/− mice were analyzed by immunoblotting using the indicated primary antibodies. p100 and RelB levels were normalized to β-actin and expressed relative to CARD11+/+ set to 1.0. Levels of p52 were normalized to the amount of total p100 to measure processing of p100 and expressed relative to CARD11+/+ set to 1.0. See Figure S6I for quantifications.(D) Comparison of basal NF-κB2 (p100) mRNA levels in CARD11+/+ and CARD11−/− MZ and FO B cells relative to the expression of reference gene β-actin using RT-qPCR and quantified using the 2−ΔΔCq method.40 Expression levels are normalized to CARD11+/+ set to 1.0. Quantified data are presented as mean with SD, with individual data points shown from at least three replicates per genotype. A two-tailed unpaired t test with Welch’s correction was used. Mice were age and sex matched within experiments. Significance definitions are as follows: ns not significant, *p < 0.05, **p <0.01, ***p < 0.001, ****p < 0.0001.(E) Model illustrating the potentiation of noncanonical NF-κB signaling by GoF and activated CARD11. Left: under basal conditions, the repressive TRAF3/TRAF2/cIAP1/2 complex targets NIK for ubiquitin-dependent degradation, allowing for only low levels of NIK to accumulate and process low levels of p100 to p52. p52:RelB heterodimers translocate to the nucleus and induce transcription of NF-κB2 target genes. Upon BCR engagement, wild-type (WT) CARD11 converts to an open, active scaffold and maintains basal levels of p100 by inhibiting the basal rate of p100 processing. Induction of noncanonical NF-κB signaling by the indicated ligand-receptor interactions leads to the recruitment of the TRAF3/TRAF2/cIAP1/2 complex to the receptor, resulting in the destruction of TRAF3 and TRAF2. This allows higher levels of NIK to accumulate and process the available levels of p100 to p52, ultimately stimulating NF-κB2-dependent transcription. Right: in the presence of a GoF CARD11 that is constitutively open and active, the rate of basal processing of p100 to p52 is further inhibited, resulting in significant accumulation of p100. This potentiates the noncanonical NF-κB pathway such that on ligand-receptor interaction the inhibition is overcome, and accumulating NIK can process the pool of p100 that has amassed to produce high levels of active p52 and, subsequently, p52:RelB dimers. These translocate to the nucleus and cause higher induction of NF-κB2-dependent transcriptional programs

Possible Homo sapiens genes, matched automatically to the figure's text: CD40, BCR, LTBR, RELB, CARD11, TRAF3, REL
Possible Mus musculus genes, matched automatically to the figure's text: Cd40, Bcr, Ltbr, lt, Relb, Card11, Traf3, Rel
